(GlcA)2(GlcN)1(GlcNAc)1(LIdoA)1(S)3 (cpd21727) in ModelSEED biochemistry

KEGG G13035

Formed in:
- H2O + (GlcA)2(GlcN)1(GlcNAc)1(LIdoA)1(S)4 <=> Sulfate + (GlcA)2(GlcN)1(GlcNAc)1(LIdoA)1(S)3 (rxn39868)
Consumed in:
- H2O + (GlcA)2(GlcN)1(GlcNAc)1(LIdoA)1(S)3 <=> L-Iduronic acid + (GlcA)2(GlcN)1(GlcNAc)1(S)3 (rxn39869)